Model illustrating the relative positioning of aPKC within the NGF signaling cascades for survival and differentiation
Mapping of Atypical Protein Kinase C within the Nerve Growth Factor Signaling Cascade: Relationship to Differentiation  and Survival of PC12 Cells. Marie W. Wooten, et al. Mol Cell Biol. 2000 Jul;20(13):4494-4504. PMC85825, FIG. 9

Model illustrating the relative positioning of aPKC within the NGF signaling cascades for survival and differentiation. aPKC can activate MEK and lies upstream of JNK. Both Ras and Src lie upstream of aPKC, as does PI3K, whereas aPKC lies upstream of NF-κB, directly interacting with IKK. Differentiation requires components of both the Src and Ras pathways. The differentiation pathway overlaps with components of the survival pathway through Src, aPKC, and PI3K. Survival signaling is Ras independent but dependent on PI3K, Src, aPKC, and NF-κB. Our findings support a model whereby aPKC occupies a critical node, capable of interacting with Ras-MAPK through modulation of MEK and JNK and upstream of NF-κB. NGFR, NGF receptor.

Text mining of the figure suggests these Homo sapiens genes: NGF, NGFR, SRC, PDK1
